# T-box(Trp) regulon

Organism: Clostridium sp. SS2/1
Source: RegPrecise 3
Regulator type: RNA regulatory element
Size: 9 genes in 2 operons
Method: comparative genomics reconstruction; positions are relative to the first gene's start codon

Regulated operons:
Operon trpX-trpY-trpZ
  Element: AGAAACCGTTGAGAA... at -308 (score 117.2)
  trpX (CLOSS21_02587): ABC transporter substrate-binding protein
  trpY (CLOSS21_02588): ABC transporter integral membrane protein
  trpZ (CLOSS21_02589): ABC transporter, ATP-binding protein
Operon trpE-trpD-trpC-trpF-trpB-trpA
  Element: GATAAATCCGATGAA... at -406 (score 73.2)
  trpE (CLOSS21_01327): Anthranilate synthase, aminase component (EC 4.1.3.27) # TrpAa
  trpD (CLOSS21_01326): Anthranilate phosphoribosyltransferase (EC 2.4.2.18)
  trpC (CLOSS21_01325): Indole-3-glycerol phosphate synthase (EC 4.1.1.48)
  trpF (CLOSS21_01324): Phosphoribosylanthranilate isomerase (EC 5.3.1.24)
  trpB (CLOSS21_01323): Tryptophan synthase beta chain (EC 4.2.1.20)
  trpA (CLOSS21_01322): Tryptophan synthase alpha chain (EC 4.2.1.20)

Biological process: Amino acid metabolism
Effector: Trp-tRNA
Regulator family: RF00230
Regulog: T-box(Trp) - Clostridiaceae
